Reactions and enzymes of one metabolic pathway
1. acetyl-CoA + 3 malonyl-CoA + NADPH + H+ = 6-methylsalicylate + 4 CoA + 3 CO2 + NADP+ + H2O
   enzyme: 6-methylsalicylic-acid synthase (EC 2.3.1.165)
   note: natural substrates
   ids: KEGG R07253; MetaCyc 2.3.1.165-RXN; BRENDA BR44013
2. 3-methylphenol + dioxygen + reduced [NADPH-hemoprotein reductase] = 3-hydroxybenzyl alcohol + oxidized [NADPH-hemoprotein reductase] + H2O
   enzyme:  (EC 1.14.14)
   note: natural substrates, generic, protein
   ids: MetaCyc RXN-15470
3. 3-hydroxybenzyl alcohol + reduced [NADPH-hemoprotein reductase] + dioxygen = gentisyl alcohol + oxidized [NADPH-hemoprotein reductase] + H2O
   enzyme:  (EC 1.14.14)
   note: natural substrates, generic, protein
   ids: MetaCyc RXN-15473
4. 6-methylsalicylate = 3-methylphenol + CO2
   enzyme: 6-methylsalicylate decarboxylase (EC 4.1.1.52)
   note: natural substrates
   ids: KEGG R03567; MetaCyc 6-METHYLSALICYLATE-DECARBOXYLASE-RXN; BRENDA BR312
5. gentisyl alcohol + NADP+ = gentisaldehyde + NADPH + H+
   enzyme:  (EC 1.1.1)
   note: natural substrates
   ids: MetaCyc RXN-15475
6. gentisaldehyde + H2O = isoepoxydon
   enzyme: no enzyme assigned
   note: This epoxidation reaction has not been characterized |CITS: [508294][19383676][22069602]|.; natural substrates
   ids: MetaCyc RXN-15480
7. isoepoxydon + NADP+ = phyllostine + NADPH + H+
   enzyme:  (EC 1.1.1)
   note: natural substrates
   ids: MetaCyc RXN-15482
8. phyllostine = neopatulin
   enzyme: no enzyme assigned
   note: This conversion has not been fully characterized |CITS: [2605253][19383676][22069602]|.; natural substrates
   ids: MetaCyc RXN-15483
9. neopatulin + NADPH + H+ = (E)-ascladiol + NADP+
   enzyme: no enzyme assigned
   note: natural substrates
   ids: MetaCyc RXN-15484
10. (E)-ascladiol + NADP+ = patulin + NADPH + H+
   enzyme: no enzyme assigned
   note: natural substrates
   ids: MetaCyc RXN-15485
Gene names in square brackets are Swiss-Prot proteins with that EC number.

Pathway: patulin biosynthesis (MetaCyc pathway; reactions matched in BKMS-react)